Schematic diagram
Icariin Promotes the Osteogenesis of Bone Marrow Mesenchymal Stem Cells through Regulating Sclerostin and Activating the Wnt/β-Catenin Signaling Pathway. Jianliang Gao, et al. Biomed Res Int. 2021;2021:6666836. PMC7847333, Figure 8

Candidate Homo sapiens genes, from OCR of the figure and alias matching: SOST, CTNNB1, LRP6, LRP5
